Hycc1 (MGI:MGI:2149839)
GO-CAM causal activity model. Organism: Mus musculus.

Annotated activities:
- Hycc1 has no recorded molecular function [no data found: GO_REF:0000015]
Other statements:
- Hycc1 (located in cytoplasm) [sequence orthology: PMID 10910037]
- Hycc1 (located in neuron projection (part of peripheral nervous system neuron)) [direct assay: PMID 22461884]